3,4-dichloroaniline
Homo sapiens, Comparative Toxicogenomics Database, MeSH C014464

3,4-dichloroaniline results in increased expression of mRNA:
- ACVR1C, ADAMTS9, ADGRE2, AKR1C1, AKR1C2, AKR1C3, ANTXR2, ATF3, ATP6V0D2, BMP6, C1orf210, C3, CDCP1, CEACAM1, CFAP20DC, CLEC2B, CLGN, CSTB, CYP1B1, CYP4F3, DNAJB9, DNER, DPP4, ENO2, ENTPD3, FYB1, H2AC6, HAS2, HPGD, HSD17B2, HSPA6, IGFBP3, IL33R, IL1RN, KRT34, KRT6B, LAMB3, LCN2, LINC00520, MAF, MCTP1, MICAL2, MMP1, MMP10, MUC1, MUC16, MYO10, NDRG1, NT5DC4, NT5E, OSTM1, PAPPA, PDK4, PGBD5, PI3, PLAUR, PLD5, PNLIPRP3, PRDM1, PTGS2, RALBP1, RARRES1, RBCK1, RORA, S100P, SCD, SCG5, SERPINB2, SLC16A6, SLCO4A1, SNHG12, SUN3, TIMP1, TMCC3, TMEM117, TMEM154, TNFRSF10D, TNFSF13B, TRIM73, ZBTB1 (PMID 24172598)
- CYP1A1, CYP1A2 (PMID 21784029)
- CYP19A1 (PMID 31100596)

3,4-dichloroaniline results in decreased expression of mRNA:
- AJUBA, ANLN, ANP32E, AOX1, AXL, CCN1, CCN2, CEP126, CFAP263, CFAP300, CLDN11, COL8A1, DST, EFEMP1, ERP27, FKBP1B, FSTL1, GASK1B, GJB6, HCAR3, ID3, KCNJ2, KIF20A, KLHL13, KLRC3, KLRG2, KNL1, MATN3, MIR1915HG, MSRB3, MXRA5, NEDD9, NUSAP1, PLK2, PRNP, PTGER4, PTPRZ1, SLC1A6, SOHLH2, SOWAHA, SPC24, TAF9B, TENT5B, TMEM40, TIPE1, TPRG1, TRIM59, TRIM6, VGLL1 (PMID 24172598)
- CYP17A1, STAR (PMID 31100596)

3,4-dichloroaniline results in increased expression of protein:
- CYP1A1, CYP1A2 (PMID 21784029)

Interactions in context:
- [MPO protein co-treated with Hydrogen Peroxide co-treated with 5,5-dimethyl-1-pyrroline-1-oxide] results in increased metabolism of 3,4-dichloroaniline (PMID 20199096)
- [[MPO protein co-treated with Hydrogen Peroxide co-treated with 5,5-dimethyl-1-pyrroline-1-oxide] results in increased metabolism of 3,4-dichloroaniline] which results in increased expression of MPO protein modified form (PMID 20199096)
- NAT2 protein results in increased acetylation of 3,4-dichloroaniline (PMID 15627487)

Effects on cell and tissue processes:
- 3,4-dichloroaniline results in increased cell death, in Urothelium, Cell Line, Transformed (PMID 24172598)
- 3,4-dichloroaniline results in increased negative regulation of testosterone secretion, in Adrenal Cortex, Cell Line, Tumor (PMID 31100596)
